Reaction: PMF [side 1] + 1D-myo-inositol 1-phosphate [side 1] = PMF [side 2] + 1D-myo-inositol 1-phosphate [side 2]
Mass and charge balanced. Transport between compartments.
Compounds:
- PMF (MNXM01; mnx:PMF), H, charge 1, SMILES [H+]
- 1D-myo-inositol 1-phosphate (MNXM1364687; chebi:58433), C6H11O9P, charge -2, SMILES O=P([O-])([O-])O[C@@H]1[C@H](O)[C@H](O)[C@@H](O)[C@H](O)[C@H]1O

The same reaction in each source database:
- BiGG: H+ [cytosol] + 1D-myo-Inositol 1-phosphate [cytosol] = H+ [extracellular] + 1D-myo-Inositol 1-phosphate [extracellular]
- VMH: h [extracellular] + 1D-myo-inositol 1-phosphate(2-) [extracellular] => h [cytosol] + 1D-myo-inositol 1-phosphate(2-) [cytosol]

Names: Transport of Myo-Inositol 1-Phosphate, Proton Symport

Source identifiers: BiGG MI1Pt, VMH MI1Pt
MetaNetX MNXR159687
